# Vipr1
Organism: Rattus norvegicus
Protein name: Vasoactive intestinal polypeptide receptor 1

Ligands in cell-cell communication lists:
Adcyap1 (Pituitary adenylate cyclase-activating polypeptide): listed by ConnectomeDB2025; PMID 11897681, 16930633, 8791009, 9928018
Sct (Secretin): listed by ConnectomeDB2025; inferred from the human pair; PMID 12133828, 9437714
Vip (VIP peptides): listed by ConnectomeDB2025; PMID 10801840, 11027527, 11931347, 15247290, 16930633, 8074647, 8390245, 8791009, 9152366, 9437714, 9454823, 9726637, 9928018